Relations of Homo sapiens FBXO46 in Comparative Toxicogenomics Database, through Pathway Commons
This database curates links between chemicals and genes. Its gene-to-gene pairs are inferred by rule, often only because both genes are linked to the same chemical, so the cited papers may not show a direct effect.

FBXO46 has its expression controlled by INS [PMID 28628672].
FBXO46 is affected by 3-isobutyl-1-methyl-7H-xanthine [PMID 28628672]; CGP 52608 [PMID 28238834]; Lactic Acid [PMID 30851411]; Resveratrol [PMID 23557933]; benzo[a]pyrene [PMID 22316170]; bisphenol F [PMID 28628672]; copper(II) sulfate [PMID 19549813]; cyclosporin A [PMID 25562108]; dexamethasone [PMID 28628672]; dicrotophos [PMID 28302478]; formaldehyde [PMID 20655997]; indometacin [PMID 28628672]; leflunomide [PMID 28988120]; methylisothiazolinone [PMID 31629900]; mifepristone [PMID 17584828]; sunitinib [PMID 31533062]; urethane [PMID 28818685]; valproic acid [PMID 25979313, 29154799].
FBXO46 is in a complex with RORA.